Reaction: Acetyl-CoA + Horhammericine <-> Coenzyme A + 19-O-Acetylhorhammericine (SABIO-RK)

Catharanthus roseus: Acyltransferases (EC 2.3.1), TAT (A0A2K8FQU5). Source: A BAHD acyltransferase catalyzing 19-O-acetylation of tabersonine derivatives in roots of Catharanthus roseus enables combinatorial synthesis of monoterpene indole alkaloids (PMID 29438577).
  - Horhammericine + Acetyl-CoA => Coenzyme A + 19-O-Acetylhorhammericine; tissue root; recombinant; 30 °C; kcat/Km(Horhammericine) 3900 M^-1 s^-1, kcat 0.23 ± 0.007 s^-1, concentration(unknown compound) 0.005 mg/ml, concentration(Horhammericine) 0 to 0.0005 M, concentration(Acetyl-CoA) 0.0005 M, Km(Horhammericine) 5.8e-05 ± 3e-06 M, Vmax 2e-08 ± 7e-10 M s^-1
Catharanthus roseus: Acyltransferases (EC 2.3.1), MAT (Q8GZU0). Source: A BAHD acyltransferase catalyzing 19-O-acetylation of tabersonine derivatives in roots of Catharanthus roseus enables combinatorial synthesis of monoterpene indole alkaloids (PMID 29438577).
  - Acetyl-CoA + Horhammericine => Coenzyme A + 19-O-Acetylhorhammericine; recombinant; 30 °C; concentration(Horhammericine) 0 to 0.0005 M, kcat/Km(Horhammericine) 47 M^-1 s^-1, Vmax 1e-10 ± 1e-11 M s^-1, concentration(Acetyl-CoA) 0.0005 M, Km(Horhammericine) 2.1e-05 ± 6e-06 M, kcat 0.001 ± 0.0001 s^-1, concentration(unknown compound) 0.05 mg/ml